Ortholog: SPOC domain-containing protein 1
KEGG ortholog K17596
Symbol: SPOCD1

Functional classification:
* KEGG Orthology (KO) > Brite Hierarchies > Protein families: metabolism > Protein phosphatases and associated proteins
* Protein phosphatases and associated proteins > Protein serine/threonine phosphatases > Phosphoprotein phosphatases (PPPs) > Protein phosphatase-1 > PP1-interacting proteins (PIPs)

Genes in model organisms:
* Homo sapiens (human): SPOCD1
* Mus musculus (house mouse): Spocd1
* Rattus norvegicus (rat): Spocd1

References:
* Hendrickx A et al. Docking motif-guided mapping of the interactome of protein phosphatase-1. Chem Biol 16:365-71 (2009) doi:10.1016/j.chembiol.2009.02.012
